Reaction: (1R,10aS)-1,4,10,10a-tetrahydrophenazine-1-carboxylate:oxygen oxidoreductase
KEGG reaction R11491

Equation
(1R,10aS)-1,4,10,10a-Tetrahydrophenazine-1-carboxylate + Oxygen <=> (10aS)-10,10a-Dihydrophenazine-1-carboxylate + Hydrogen peroxide

Compounds
- Oxygen (C00007, O2)
- Hydrogen peroxide (C00027, H2O2)
- (1R,10aS)-1,4,10,10a-Tetrahydrophenazine-1-carboxylate (C21411, C13H12N2O2)
- (10aS)-10,10a-Dihydrophenazine-1-carboxylate (C21412, C13H10N2O2)

Substrate-product pairs
- (1R,10aS)-1,4,10,10a-Tetrahydrophenazine-1-carboxylate / (10aS)-10,10a-Dihydrophenazine-1-carboxylate (RC03451)

Pathways
- Phenazine biosynthesis (map00405)
- Metabolic pathways (map01100)
- Biosynthesis of secondary metabolites (map01110)

Modules
- Pyocyanine biosynthesis, chorismate => pyocyanine (M00835)

Enzymes
- dihydrophenazinedicarboxylate synthase (EC 1.10.3.16)

Orthologs
- dihydrophenazinedicarboxylate synthase (phzG, K20262)

Cross-references
- RHEA: 49943
